Compound: C20916
KEGG compound C20916
Also called: Tabtoxin biosynthesis intermediate 6

Properties:
Formula: C11H19N3O5
Exact mass: 273.1325
Mol weight: 273.29

Reactions:
C20915 <=> C20916 (R10889)
C20916 <=> Tabtoxin (R10890)

Pathways:
Monobactam biosynthesis (map00261)
Biosynthesis of secondary metabolites (map01110)

Cross-references:
PubChem: 254741379
